Relations of Homo sapiens GNPDA1 in Comparative Toxicogenomics Database, through Pathway Commons
Gene-to-gene relations here were derived automatically, often by joining two papers through a shared chemical. They need not mean that one gene acts on the other.

GNPDA1 has its expression controlled by INS [PMID 28628672].
GNPDA1 has its state changed by AQP7 [PMID 11972053, 32406909]; AQP9 [PMID 11972053, 19341753, 32406909]; AS3MT [PMID 28537708, 32406909]; CTSL [PMID 23968587, 32406909]; GSTO1 [PMID 16930657, 32406909]; PNP [PMID 12928150, 19248796, 32406909]; SLCO1B1 [PMID 16479312, 32406909].
GNPDA1 is affected by 3-isobutyl-1-methyl-7H-xanthine [PMID 28628672]; Arsenic [PMID 21291286, 32525701]; Bisphenol B [PMID 34186270]; N(alpha)-methyl-L-tryptophan [PMID 31054353]; Resveratrol [PMID 23557933]; Salinomycin [PMID 19682730]; aflatoxin B1 [PMID 27153756]; antimycin A [PMID 33512557]; arachidonic acid [PMID 16704987]; aristolochic acid A [PMID 33212167]; arsenite(3-) [PMID 32406909]; benzo[a]pyrene [PMID 27901495, 32234424]; bis(2-chloroethyl) sulfide [PMID 12884408]; bisphenol A [PMID 26364221, 29275510, 34186270]; bisphenol F [PMID 28628672, 34186270]; cadmium atom [PMID 35301059]; cadmium dichloride [PMID 24527689]; chloropicrin [PMID 28476498]; cisplatin [PMID 27392435]; crocidolite asbestos [PMID 18687144]; cyclosporin A [PMID 20106945, 25562108, 27989131]; deguelin [PMID 33512557]; dexamethasone [PMID 28628672]; diuron [PMID 35967413]; ethyl methanesulfonate [PMID 23649840].
GNPDA1 is affected by indometacin [PMID 28628672]; ivermectin [PMID 32959892]; methyl methanesulfonate [PMID 23649840]; nickel atom [PMID 23195993]; paracetamol [PMID 29067470]; perfluorooctanoic acid [PMID 26879310]; silicon dioxide [PMID 25895662]; sulforaphane [PMID 31838189]; sunitinib [PMID 31533062]; temozolomide [PMID 31758290]; triacsin C [PMID 16704987]; urethane [PMID 28818685]; valproic acid [PMID 25979313].
GNPDA1 is in a complex with G3BP1.